dorzolamide
Homo sapiens, Comparative Toxicogenomics Database, MeSH C062765

Interactions in context:
- dorzolamide binds to and results in decreased activity of CA2 protein (PMID 17826101)
- dorzolamide binds to and results in decreased activity of CA3 protein (PMID 17826101)
